CTDP1 (CTD (carboxy-terminal domain, RNA polymerase II, polypeptide A) phosphatase, subunit 1)
Signalling relations curated in SPIKE. Organism: Homo sapiens.

Member of: RNA Pol II (hypophosphorylated):capped pre-mRNA co (complex); Early elongation complex with hyperphosphorylated (complex)
Interacts with: POLR2B [PMID 15670829]; POLR2A [PMID 14576432]; PRMT1 (IP) [PMID 15670829]; WDR77 [PMID 15670829]; ERH (IP) [PMID 15670829]; STK38 (IP) [PMID 15670829]; PRMT5 (IP) [PMID 15670829]